Creatine biosynthesis in Rattus norvegicus (Rat)

Class: Amine and polyamine biosynthesis

Sub-pathway: creatine from L-arginine and glycine
Step 1 of 2: Glycine amidinotransferase, mitochondrial, gene Gatm, UniProt P50442, EC 2.1.4.1
  L-arginine + glycine => guanidinoacetate + L-ornithine [RHEA:13201] PMID:6766137
  4-aminobutanoate + L-arginine => 4-guanidinobutanoate + L-ornithine [RHEA:75939] PMID:8035648
  beta-alanine + L-arginine => 3-guanidinopropanoate + L-ornithine [RHEA:75943]
  taurine + L-arginine => taurocyamine + L-ornithine [RHEA:75947] PMID:6766137
  Location: Mitochondrion inner membrane
  Evidence for the pathway: curator inference (PMID:6766137)
Step 2 of 2: Guanidinoacetate N-methyltransferase, gene Gamt, UniProt P10868, EC 2.1.1.2
  guanidinoacetate + S-adenosyl-L-methionine = creatine + S-adenosyl-L-homocysteine + H(+) [RHEA:10656]
